Relations of Homo sapiens UBE2Q2P1 in Comparative Toxicogenomics Database, through Pathway Commons
This database curates links between chemicals and genes. Its gene-to-gene pairs are inferred by rule, often only because both genes are linked to the same chemical, so the cited papers may not show a direct effect.

UBE2Q2P1 has its expression controlled by INS [PMID 28628672].
UBE2Q2P1 is affected by 3-isobutyl-1-methyl-7H-xanthine [PMID 28628672]; 4,4'-sulfonyldiphenol [PMID 28628672]; N,N-diethyl-m-toluamide [PMID 28991164]; acrylamide [PMID 32763439]; aflatoxin B1 [PMID 30157460]; benzo[a]pyrene [PMID 30157460]; benzo[e]pyrene [PMID 30157460]; bisphenol F [PMID 28628672]; dexamethasone [PMID 28628672]; fipronil [PMID 28991164]; indometacin [PMID 28628672]; methapyrilene [PMID 30157460].